Text mining of the figure suggests these Homo sapiens genes: EPHB2, FOXO3, BDNF, FOS, CLCA1

Caption: Synaptic NMDARs are capable of signaling through the CaMKs and the Ras/Raf/MEK/Erk/Rsk2 pathway to phosphorylate CREB and initiate transcription of a variety of pro-survival genes. Additionally, synaptic NMDAR activation of CaMKK and CaMKIV leads to the activation of Akt and subsequently the phosphorylation and nuclear export of the transcription factor FOXO3, thereby inhibiting transcription of various cell death-inducing genes. In contrast, activation of extrasynaptic NMDARs opposes the effects of synaptic NMDAR activation. Activation of extrasynaptic NMDARs inhibits the activation of Erk1/2, thereby reducing CREB phosphorylation. Additionally, extrasynaptic NMDARs induce the nuclear import of FOXO3 and the subsequent transcription of pro-death genes; this is potentiated by DAPK1. Subunit composition can also lend specificity to synapse-to-nucleus signaling by NMDARs. NR2A-containing NMDARs are capable of interacting with and selectively activating Ras-GRF2; activation of NR2B-containing NMDARs leads to the activation of CaMKII and the subsequent phosphorylation of SynGAP. While NR2B-containing NMDARs have also been shown to interact with Ras-GRF1 (not shown), how that signal is integrated with SynGAP activation remains to be determined. The EphB2 receptor has been shown to interact with the NR1 subunit and potentiate NMDAR-mediated calcium influx and downstream signaling cascades by phosphorylating the NR2B subunit. Lastly, the scaffolding protein Yotiao can bind to NR1 splice variants containing the C1 cassette and tether PKA and PP1 to the channel complex. While it is not known if this tethering is important for PKA-mediated NMDAR signaling (not shown), this interaction could mediate PP1-dependent signaling to the nucleus and dephosphorylation of CREB.
Paper: Mechanisms of specificity in neuronal activity-regulated gene transcription. Michelle R. Lyons, et al. Prog Neurobiol. ;94(3):259-295. PMC3134613, FIGURE 6
Pathway figure: Specificity in neuronal activity-regulated gene transcription
